Ortholog: AgrD protein
KEGG ortholog K07800
Symbol: agrD

Pathways
Two-component system (map02020)
Quorum sensing (map02024)
